A drug

Properties
Component: Pinellia tuber, Poria sclerotium, Atractylodes lancea rhizome, Magnolia bark, Citrus unshiu peel, Ginseng, Perilla herb, Immature orange, Ginger

Efficacy
Anti-emetic, Anti-inflammatory, Sedative

The drug described above: Bukuryoingohangekobokuto
KEGG drug D07037

Classification
Therapeutic category of drugs in Japan > 5  Crude drugs and Chinese medicine formulations > 52  Traditional Chinese medicines > 520  Traditional Chinese medicines > 5200  Traditional Chinese medicines
Risk category of Japanese OTC drugs > Second-class OTC drugs > TCM formulas > Bukuryoingohangekobokuto
Traditional Chinese Medicine in Japan > Formulas > Formulas for stomach > Antidiarrheal and antiemetic formulas
Traditional Chinese Medicine in Japan > Formulas > Formulas for stomach > Formulas for abdominal distension treatment
Traditional Chinese Medicine in Japan > Formulas > Formulas for Qi > Formulas for regulating Qi
Traditional Chinese Medicine in Japan > Formulas > Formulas for dampness > Formulas for resolving dampness

Comment
Therapeutic category: 5200
Product: D07037<JP>

Cross-references
PubChem: 51091379
